MNXR168785: tuberculosinyl diphosphate:adenosine tuberculosinyltransferase

Reaction: adenosine (MNXM1105760) + tuberculosinyl diphosphate (MNXM1687) + H(+) (MNXM1) = diphosphate (MNXM11) + 1-tuberculosinyladenosine (MNXM146859)
Mass and charge balanced.
Compounds:
- adenosine (MNXM1105760; chebi:16335), C10H13N5O4, charge 0, SMILES NC1=NC=NC2=C1N=CN2[C@@H]1O[C@H](CO)[C@@H](O)[C@H]1O
- tuberculosinyl diphosphate (MNXM1687; chebi:58822), C20H33O7P2, charge -3, SMILES C/C(=C\COP(=O)([O-])OP(=O)([O-])[O-])CC[C@@]1(C)[C@@H]2CCCC(C)(C)C2=CC[C@@H]1C
- H(+) (MNXM1; mnx:PROTON), H, charge 1, SMILES [H+]
- diphosphate (MNXM11; chebi:33019), HO7P2, charge -3, SMILES [H]OP(=O)([O-])OP(=O)([O-])[O-]
- 1-tuberculosinyladenosine (MNXM146859; chebi:85603), C30H46N5O4, charge 1, SMILES C/C(=C\C[N+]1=C(N)C2=C(N=C1)N([C@@H]1O[C@H](CO)[C@@H](O)[C@H]1O)C=N2)CC[C@@]1(C)[C@@H]2CCCC(C)(C)C2=CC[C@@H]1C
EC numbers: 2.5.1.153 (adenosine tuberculosinyltransferase)

The same reaction in each source database:
- KEGG R12669 (tuberculosinyl diphosphate:adenosine tuberculosinyltransferase): Tuberculosinyl diphosphate + Adenosine <=> 1-Tuberculosinyladenosine + Diphosphate
- MetaCyc RXN-21420: tuberculosinyl diphosphate + adenosine + H+ => 1-tuberculosinyladenosine + diphosphate
- Rhea 46000: tuberculosinyl diphosphate + adenosine + H(+) = 1-tuberculosinyladenosine + diphosphate
